Creatine biosynthesis in Danio rerio (Zebrafish) (Brachydanio rerio)

Class: Amine and polyamine biosynthesis

Sub-pathway: creatine from L-arginine and glycine
Step 1 of 2: Glycine amidinotransferase, mitochondrial, gene gatm, UniProt Q6PH19, EC 2.1.4.1
  L-arginine + glycine = guanidinoacetate + L-ornithine [RHEA:13201]
  Location: Mitochondrion inner membrane
  Function: Catalyzes the biosynthesis of guanidinoacetate, the immediate precursor of creatine. Creatine plays a vital role in energy metabolism in muscle tissues. May play a role in embryonic and central nervous system development (By similarity).
  Evidence for the pathway: by similarity
Step 2 of 2: Guanidinoacetate N-methyltransferase, gene gamt, UniProt Q71N41, EC 2.1.1.2
  guanidinoacetate + S-adenosyl-L-methionine = creatine + S-adenosyl-L-homocysteine + H(+) [RHEA:10656]
